4-(5-benzo(1,3)dioxol-5-yl-4-pyridin-2-yl-1H-imidazol-2-yl)benzamide (part 57 of 119)
Homo sapiens, Comparative Toxicogenomics Database, MeSH C459179

- [NOG protein co-treated with Valproic Acid co-treated with dorsomorphin co-treated with 4-(5-benzo(1,3)dioxol-5-yl-4-pyridin-2-yl-1H-imidazol-2-yl)benzamide] results in decreased expression of KIF25-AS1 mRNA (PMID 27188386)
- [NOG protein co-treated with Phenylmercuric Acetate co-treated with dorsomorphin co-treated with 4-(5-benzo(1,3)dioxol-5-yl-4-pyridin-2-yl-1H-imidazol-2-yl)benzamide] results in decreased expression of KIF26A mRNA (PMID 27188386)
- [NOG protein co-treated with trichostatin A co-treated with dorsomorphin co-treated with 4-(5-benzo(1,3)dioxol-5-yl-4-pyridin-2-yl-1H-imidazol-2-yl)benzamide] results in decreased expression of KIF26A mRNA (PMID 27188386)
- [NOG protein co-treated with Valproic Acid co-treated with dorsomorphin co-treated with 4-(5-benzo(1,3)dioxol-5-yl-4-pyridin-2-yl-1H-imidazol-2-yl)benzamide] results in decreased expression of KIF26A mRNA (PMID 27188386)
- [NOG protein co-treated with Vorinostat co-treated with dorsomorphin co-treated with 4-(5-benzo(1,3)dioxol-5-yl-4-pyridin-2-yl-1H-imidazol-2-yl)benzamide] results in decreased expression of KIF26A mRNA (PMID 27188386)
- [NOG protein co-treated with entinostat co-treated with dorsomorphin co-treated with 4-(5-benzo(1,3)dioxol-5-yl-4-pyridin-2-yl-1H-imidazol-2-yl)benzamide] results in decreased expression of KIF28P mRNA (PMID 27188386)
- [NOG protein co-treated with Panobinostat co-treated with dorsomorphin co-treated with 4-(5-benzo(1,3)dioxol-5-yl-4-pyridin-2-yl-1H-imidazol-2-yl)benzamide] results in decreased expression of KIF28P mRNA (PMID 27188386)
- [NOG protein co-treated with Valproic Acid co-treated with dorsomorphin co-treated with 4-(5-benzo(1,3)dioxol-5-yl-4-pyridin-2-yl-1H-imidazol-2-yl)benzamide] results in decreased expression of KIF28P mRNA (PMID 27188386)
- [NOG protein co-treated with Phenylmercuric Acetate co-treated with dorsomorphin co-treated with 4-(5-benzo(1,3)dioxol-5-yl-4-pyridin-2-yl-1H-imidazol-2-yl)benzamide] results in decreased expression of KIF2C mRNA (PMID 27188386)
- [NOG protein co-treated with Valproic Acid co-treated with dorsomorphin co-treated with 4-(5-benzo(1,3)dioxol-5-yl-4-pyridin-2-yl-1H-imidazol-2-yl)benzamide] results in decreased expression of KIF3C mRNA (PMID 27188386)
- [NOG protein co-treated with Phenylmercuric Acetate co-treated with dorsomorphin co-treated with 4-(5-benzo(1,3)dioxol-5-yl-4-pyridin-2-yl-1H-imidazol-2-yl)benzamide] results in decreased expression of KIF5A mRNA (PMID 27188386)
- [NOG protein co-treated with p-Chloromercuribenzoic Acid co-treated with dorsomorphin co-treated with 4-(5-benzo(1,3)dioxol-5-yl-4-pyridin-2-yl-1H-imidazol-2-yl)benzamide] results in increased expression of KIF5C mRNA (PMID 27188386)
- [NOG protein co-treated with Valproic Acid co-treated with dorsomorphin co-treated with 4-(5-benzo(1,3)dioxol-5-yl-4-pyridin-2-yl-1H-imidazol-2-yl)benzamide] results in increased expression of KIF6 mRNA (PMID 27188386)
- [NOG protein co-treated with Vorinostat co-treated with dorsomorphin co-treated with 4-(5-benzo(1,3)dioxol-5-yl-4-pyridin-2-yl-1H-imidazol-2-yl)benzamide] results in increased expression of KIF6 mRNA (PMID 27188386)
- [NOG protein co-treated with Panobinostat co-treated with dorsomorphin co-treated with 4-(5-benzo(1,3)dioxol-5-yl-4-pyridin-2-yl-1H-imidazol-2-yl)benzamide] results in increased expression of KIFAP3 mRNA (PMID 27188386)
- [NOG protein co-treated with trichostatin A co-treated with dorsomorphin co-treated with 4-(5-benzo(1,3)dioxol-5-yl-4-pyridin-2-yl-1H-imidazol-2-yl)benzamide] results in increased expression of KIFAP3 mRNA (PMID 27188386)
- [NOG protein co-treated with Valproic Acid co-treated with dorsomorphin co-treated with 4-(5-benzo(1,3)dioxol-5-yl-4-pyridin-2-yl-1H-imidazol-2-yl)benzamide] results in increased expression of KIFAP3 mRNA (PMID 27188386)
- [NOG protein co-treated with Valproic Acid co-treated with dorsomorphin co-treated with 4-(5-benzo(1,3)dioxol-5-yl-4-pyridin-2-yl-1H-imidazol-2-yl)benzamide] results in increased expression of KIFC2 mRNA (PMID 27188386)
- [NOG protein co-treated with Phenylmercuric Acetate co-treated with dorsomorphin co-treated with 4-(5-benzo(1,3)dioxol-5-yl-4-pyridin-2-yl-1H-imidazol-2-yl)benzamide] results in increased expression of KIFC3 mRNA (PMID 27188386)
- [NOG protein co-treated with entinostat co-treated with dorsomorphin co-treated with 4-(5-benzo(1,3)dioxol-5-yl-4-pyridin-2-yl-1H-imidazol-2-yl)benzamide] results in decreased expression of KIRREL1 mRNA (PMID 27188386)
- [NOG protein co-treated with Valproic Acid co-treated with dorsomorphin co-treated with 4-(5-benzo(1,3)dioxol-5-yl-4-pyridin-2-yl-1H-imidazol-2-yl)benzamide] results in decreased expression of KIRREL1 mRNA (PMID 27188386)
- [NOG protein co-treated with p-Chloromercuribenzoic Acid co-treated with dorsomorphin co-treated with 4-(5-benzo(1,3)dioxol-5-yl-4-pyridin-2-yl-1H-imidazol-2-yl)benzamide] results in decreased expression of KIRREL2 mRNA (PMID 27188386)
- [NOG protein co-treated with Phenylmercuric Acetate co-treated with dorsomorphin co-treated with 4-(5-benzo(1,3)dioxol-5-yl-4-pyridin-2-yl-1H-imidazol-2-yl)benzamide] results in decreased expression of KIRREL2 mRNA (PMID 27188386)
- [NOG protein co-treated with Valproic Acid co-treated with dorsomorphin co-treated with 4-(5-benzo(1,3)dioxol-5-yl-4-pyridin-2-yl-1H-imidazol-2-yl)benzamide] results in increased expression of KIRREL3 mRNA (PMID 27188386)
- [NOG protein co-treated with entinostat co-treated with dorsomorphin co-treated with 4-(5-benzo(1,3)dioxol-5-yl-4-pyridin-2-yl-1H-imidazol-2-yl)benzamide] results in increased expression of KISS1R mRNA (PMID 27188386)
- [NOG protein co-treated with Panobinostat co-treated with dorsomorphin co-treated with 4-(5-benzo(1,3)dioxol-5-yl-4-pyridin-2-yl-1H-imidazol-2-yl)benzamide] results in increased expression of KISS1R mRNA (PMID 27188386)
- [NOG protein co-treated with Valproic Acid co-treated with dorsomorphin co-treated with 4-(5-benzo(1,3)dioxol-5-yl-4-pyridin-2-yl-1H-imidazol-2-yl)benzamide] results in increased expression of KISS1R mRNA (PMID 27188386)
- [NOG protein co-treated with entinostat co-treated with dorsomorphin co-treated with 4-(5-benzo(1,3)dioxol-5-yl-4-pyridin-2-yl-1H-imidazol-2-yl)benzamide] results in increased expression of KIT mRNA (PMID 27188386)
- [NOG protein co-treated with Panobinostat co-treated with dorsomorphin co-treated with 4-(5-benzo(1,3)dioxol-5-yl-4-pyridin-2-yl-1H-imidazol-2-yl)benzamide] results in increased expression of KIT mRNA (PMID 27188386)
- [NOG protein co-treated with trichostatin A co-treated with dorsomorphin co-treated with 4-(5-benzo(1,3)dioxol-5-yl-4-pyridin-2-yl-1H-imidazol-2-yl)benzamide] results in increased expression of KIT mRNA (PMID 27188386)
- [NOG protein co-treated with Valproic Acid co-treated with dorsomorphin co-treated with 4-(5-benzo(1,3)dioxol-5-yl-4-pyridin-2-yl-1H-imidazol-2-yl)benzamide] results in increased expression of KIT mRNA (PMID 27188386)
- [NOG protein co-treated with Vorinostat co-treated with dorsomorphin co-treated with 4-(5-benzo(1,3)dioxol-5-yl-4-pyridin-2-yl-1H-imidazol-2-yl)benzamide] results in increased expression of KIT mRNA (PMID 27188386)
- [NOG protein co-treated with entinostat co-treated with dorsomorphin co-treated with 4-(5-benzo(1,3)dioxol-5-yl-4-pyridin-2-yl-1H-imidazol-2-yl)benzamide] results in increased expression of KITLG mRNA (PMID 27188386)
- [NOG protein co-treated with mercuric bromide co-treated with dorsomorphin co-treated with 4-(5-benzo(1,3)dioxol-5-yl-4-pyridin-2-yl-1H-imidazol-2-yl)benzamide] results in increased expression of KITLG mRNA (PMID 27188386)
- [NOG protein co-treated with Panobinostat co-treated with dorsomorphin co-treated with 4-(5-benzo(1,3)dioxol-5-yl-4-pyridin-2-yl-1H-imidazol-2-yl)benzamide] results in increased expression of KITLG mRNA (PMID 27188386)
- [NOG protein co-treated with Phenylmercuric Acetate co-treated with dorsomorphin co-treated with 4-(5-benzo(1,3)dioxol-5-yl-4-pyridin-2-yl-1H-imidazol-2-yl)benzamide] results in increased expression of KITLG mRNA (PMID 27188386)
- [NOG protein co-treated with trichostatin A co-treated with dorsomorphin co-treated with 4-(5-benzo(1,3)dioxol-5-yl-4-pyridin-2-yl-1H-imidazol-2-yl)benzamide] results in increased expression of KITLG mRNA (PMID 27188386)
- [NOG protein co-treated with Valproic Acid co-treated with dorsomorphin co-treated with 4-(5-benzo(1,3)dioxol-5-yl-4-pyridin-2-yl-1H-imidazol-2-yl)benzamide] results in increased expression of KITLG mRNA (PMID 27188386)
- [NOG protein co-treated with Vorinostat co-treated with dorsomorphin co-treated with 4-(5-benzo(1,3)dioxol-5-yl-4-pyridin-2-yl-1H-imidazol-2-yl)benzamide] results in increased expression of KITLG mRNA (PMID 27188386)
- [NOG protein co-treated with entinostat co-treated with dorsomorphin co-treated with 4-(5-benzo(1,3)dioxol-5-yl-4-pyridin-2-yl-1H-imidazol-2-yl)benzamide] results in decreased expression of KIZ mRNA (PMID 27188386)
- [NOG protein co-treated with Panobinostat co-treated with dorsomorphin co-treated with 4-(5-benzo(1,3)dioxol-5-yl-4-pyridin-2-yl-1H-imidazol-2-yl)benzamide] results in decreased expression of KIZ mRNA (PMID 27188386)
- [NOG protein co-treated with Phenylmercuric Acetate co-treated with dorsomorphin co-treated with 4-(5-benzo(1,3)dioxol-5-yl-4-pyridin-2-yl-1H-imidazol-2-yl)benzamide] results in decreased expression of KIZ mRNA (PMID 27188386)
- [NOG protein co-treated with trichostatin A co-treated with dorsomorphin co-treated with 4-(5-benzo(1,3)dioxol-5-yl-4-pyridin-2-yl-1H-imidazol-2-yl)benzamide] results in decreased expression of KIZ mRNA (PMID 27188386)
- [NOG protein co-treated with Valproic Acid co-treated with dorsomorphin co-treated with 4-(5-benzo(1,3)dioxol-5-yl-4-pyridin-2-yl-1H-imidazol-2-yl)benzamide] results in decreased expression of KIZ mRNA (PMID 27188386)
- [NOG protein co-treated with mercuric bromide co-treated with dorsomorphin co-treated with 4-(5-benzo(1,3)dioxol-5-yl-4-pyridin-2-yl-1H-imidazol-2-yl)benzamide] results in decreased expression of KLF11 mRNA (PMID 27188386)
- [NOG protein co-treated with Phenylmercuric Acetate co-treated with dorsomorphin co-treated with 4-(5-benzo(1,3)dioxol-5-yl-4-pyridin-2-yl-1H-imidazol-2-yl)benzamide] results in decreased expression of KLF11 mRNA (PMID 27188386)
- [NOG protein co-treated with Valproic Acid co-treated with dorsomorphin co-treated with 4-(5-benzo(1,3)dioxol-5-yl-4-pyridin-2-yl-1H-imidazol-2-yl)benzamide] results in decreased expression of KLF11 mRNA (PMID 27188386)
- [NOG protein co-treated with Valproic Acid co-treated with dorsomorphin co-treated with 4-(5-benzo(1,3)dioxol-5-yl-4-pyridin-2-yl-1H-imidazol-2-yl)benzamide] results in increased expression of KLF12 mRNA (PMID 27188386)
- [NOG protein co-treated with entinostat co-treated with dorsomorphin co-treated with 4-(5-benzo(1,3)dioxol-5-yl-4-pyridin-2-yl-1H-imidazol-2-yl)benzamide] results in increased expression of KLF15 mRNA (PMID 27188386)
- [NOG protein co-treated with Panobinostat co-treated with dorsomorphin co-treated with 4-(5-benzo(1,3)dioxol-5-yl-4-pyridin-2-yl-1H-imidazol-2-yl)benzamide] results in increased expression of KLF15 mRNA (PMID 27188386)
- [NOG protein co-treated with Valproic Acid co-treated with dorsomorphin co-treated with 4-(5-benzo(1,3)dioxol-5-yl-4-pyridin-2-yl-1H-imidazol-2-yl)benzamide] results in increased expression of KLF15 mRNA (PMID 27188386)
- [NOG protein co-treated with Valproic Acid co-treated with dorsomorphin co-treated with 4-(5-benzo(1,3)dioxol-5-yl-4-pyridin-2-yl-1H-imidazol-2-yl)benzamide] results in decreased expression of KLF3 mRNA (PMID 27188386)
- [NOG protein co-treated with entinostat co-treated with dorsomorphin co-treated with 4-(5-benzo(1,3)dioxol-5-yl-4-pyridin-2-yl-1H-imidazol-2-yl)benzamide] results in decreased expression of KLF3-AS1 mRNA (PMID 27188386)
- [NOG protein co-treated with Panobinostat co-treated with dorsomorphin co-treated with 4-(5-benzo(1,3)dioxol-5-yl-4-pyridin-2-yl-1H-imidazol-2-yl)benzamide] results in decreased expression of KLF3-AS1 mRNA (PMID 27188386)
- [NOG protein co-treated with p-Chloromercuribenzoic Acid co-treated with dorsomorphin co-treated with 4-(5-benzo(1,3)dioxol-5-yl-4-pyridin-2-yl-1H-imidazol-2-yl)benzamide] results in decreased expression of KLF3-AS1 mRNA (PMID 27188386)
- [NOG protein co-treated with Phenylmercuric Acetate co-treated with dorsomorphin co-treated with 4-(5-benzo(1,3)dioxol-5-yl-4-pyridin-2-yl-1H-imidazol-2-yl)benzamide] results in decreased expression of KLF3-AS1 mRNA (PMID 27188386)
- [NOG protein co-treated with Valproic Acid co-treated with dorsomorphin co-treated with 4-(5-benzo(1,3)dioxol-5-yl-4-pyridin-2-yl-1H-imidazol-2-yl)benzamide] results in decreased expression of KLF3-AS1 mRNA (PMID 27188386)
- [NOG protein co-treated with entinostat co-treated with dorsomorphin co-treated with 4-(5-benzo(1,3)dioxol-5-yl-4-pyridin-2-yl-1H-imidazol-2-yl)benzamide] results in increased expression of KLF4 mRNA (PMID 27188386)
- [NOG protein co-treated with Panobinostat co-treated with dorsomorphin co-treated with 4-(5-benzo(1,3)dioxol-5-yl-4-pyridin-2-yl-1H-imidazol-2-yl)benzamide] results in increased expression of KLF4 mRNA (PMID 27188386)
- [NOG protein co-treated with Valproic Acid co-treated with dorsomorphin co-treated with 4-(5-benzo(1,3)dioxol-5-yl-4-pyridin-2-yl-1H-imidazol-2-yl)benzamide] results in increased expression of KLF4 mRNA (PMID 27188386)
- [NOG protein co-treated with belinostat co-treated with dorsomorphin co-treated with 4-(5-benzo(1,3)dioxol-5-yl-4-pyridin-2-yl-1H-imidazol-2-yl)benzamide] results in increased expression of KLF5 mRNA (PMID 27188386)
- [NOG protein co-treated with mercuric bromide co-treated with dorsomorphin co-treated with 4-(5-benzo(1,3)dioxol-5-yl-4-pyridin-2-yl-1H-imidazol-2-yl)benzamide] results in increased expression of KLF5 mRNA (PMID 27188386)
- [NOG protein co-treated with Panobinostat co-treated with dorsomorphin co-treated with 4-(5-benzo(1,3)dioxol-5-yl-4-pyridin-2-yl-1H-imidazol-2-yl)benzamide] results in increased expression of KLF5 mRNA (PMID 27188386)
- [NOG protein co-treated with p-Chloromercuribenzoic Acid co-treated with dorsomorphin co-treated with 4-(5-benzo(1,3)dioxol-5-yl-4-pyridin-2-yl-1H-imidazol-2-yl)benzamide] results in increased expression of KLF5 mRNA (PMID 27188386)
- [NOG protein co-treated with Phenylmercuric Acetate co-treated with dorsomorphin co-treated with 4-(5-benzo(1,3)dioxol-5-yl-4-pyridin-2-yl-1H-imidazol-2-yl)benzamide] results in increased expression of KLF5 mRNA (PMID 27188386)
- [NOG protein co-treated with trichostatin A co-treated with dorsomorphin co-treated with 4-(5-benzo(1,3)dioxol-5-yl-4-pyridin-2-yl-1H-imidazol-2-yl)benzamide] results in increased expression of KLF5 mRNA (PMID 27188386)
- [NOG protein co-treated with Valproic Acid co-treated with dorsomorphin co-treated with 4-(5-benzo(1,3)dioxol-5-yl-4-pyridin-2-yl-1H-imidazol-2-yl)benzamide] results in increased expression of KLF5 mRNA (PMID 27188386)
- [NOG protein co-treated with mercuric bromide co-treated with dorsomorphin co-treated with 4-(5-benzo(1,3)dioxol-5-yl-4-pyridin-2-yl-1H-imidazol-2-yl)benzamide] results in increased expression of KLF6 mRNA (PMID 27188386)
- [NOG protein co-treated with Panobinostat co-treated with dorsomorphin co-treated with 4-(5-benzo(1,3)dioxol-5-yl-4-pyridin-2-yl-1H-imidazol-2-yl)benzamide] results in increased expression of KLF6 mRNA (PMID 27188386)
- [NOG protein co-treated with Phenylmercuric Acetate co-treated with dorsomorphin co-treated with 4-(5-benzo(1,3)dioxol-5-yl-4-pyridin-2-yl-1H-imidazol-2-yl)benzamide] results in increased expression of KLF6 mRNA (PMID 27188386)
- [NOG protein co-treated with trichostatin A co-treated with dorsomorphin co-treated with 4-(5-benzo(1,3)dioxol-5-yl-4-pyridin-2-yl-1H-imidazol-2-yl)benzamide] results in increased expression of KLF6 mRNA (PMID 27188386)
- [NOG protein co-treated with Valproic Acid co-treated with dorsomorphin co-treated with 4-(5-benzo(1,3)dioxol-5-yl-4-pyridin-2-yl-1H-imidazol-2-yl)benzamide] results in increased expression of KLF6 mRNA (PMID 27188386)
- [NOG protein co-treated with belinostat co-treated with dorsomorphin co-treated with 4-(5-benzo(1,3)dioxol-5-yl-4-pyridin-2-yl-1H-imidazol-2-yl)benzamide] results in increased expression of KLF9 mRNA (PMID 27188386)
- [NOG protein co-treated with entinostat co-treated with dorsomorphin co-treated with 4-(5-benzo(1,3)dioxol-5-yl-4-pyridin-2-yl-1H-imidazol-2-yl)benzamide] results in increased expression of KLF9 mRNA (PMID 27188386)
- [NOG protein co-treated with mercuric bromide co-treated with dorsomorphin co-treated with 4-(5-benzo(1,3)dioxol-5-yl-4-pyridin-2-yl-1H-imidazol-2-yl)benzamide] results in increased expression of KLF9 mRNA (PMID 27188386)
- [NOG protein co-treated with p-Chloromercuribenzoic Acid co-treated with dorsomorphin co-treated with 4-(5-benzo(1,3)dioxol-5-yl-4-pyridin-2-yl-1H-imidazol-2-yl)benzamide] results in increased expression of KLF9 mRNA (PMID 27188386)
- [NOG protein co-treated with Phenylmercuric Acetate co-treated with dorsomorphin co-treated with 4-(5-benzo(1,3)dioxol-5-yl-4-pyridin-2-yl-1H-imidazol-2-yl)benzamide] results in increased expression of KLF9 mRNA (PMID 27188386)
- [NOG protein co-treated with Valproic Acid co-treated with dorsomorphin co-treated with 4-(5-benzo(1,3)dioxol-5-yl-4-pyridin-2-yl-1H-imidazol-2-yl)benzamide] results in increased expression of KLF9 mRNA (PMID 27188386)
- [NOG protein co-treated with entinostat co-treated with dorsomorphin co-treated with 4-(5-benzo(1,3)dioxol-5-yl-4-pyridin-2-yl-1H-imidazol-2-yl)benzamide] results in increased expression of KLHDC7A mRNA (PMID 27188386)
- [NOG protein co-treated with Phenylmercuric Acetate co-treated with dorsomorphin co-treated with 4-(5-benzo(1,3)dioxol-5-yl-4-pyridin-2-yl-1H-imidazol-2-yl)benzamide] results in increased expression of KLHDC7A mRNA (PMID 27188386)
- [NOG protein co-treated with Valproic Acid co-treated with dorsomorphin co-treated with 4-(5-benzo(1,3)dioxol-5-yl-4-pyridin-2-yl-1H-imidazol-2-yl)benzamide] results in increased expression of KLHDC7A mRNA (PMID 27188386)
- [NOG protein co-treated with entinostat co-treated with dorsomorphin co-treated with 4-(5-benzo(1,3)dioxol-5-yl-4-pyridin-2-yl-1H-imidazol-2-yl)benzamide] results in decreased expression of KLHDC8A mRNA (PMID 27188386)
- [NOG protein co-treated with mercuric bromide co-treated with dorsomorphin co-treated with 4-(5-benzo(1,3)dioxol-5-yl-4-pyridin-2-yl-1H-imidazol-2-yl)benzamide] results in decreased expression of KLHDC8A mRNA (PMID 27188386)
- [NOG protein co-treated with p-Chloromercuribenzoic Acid co-treated with dorsomorphin co-treated with 4-(5-benzo(1,3)dioxol-5-yl-4-pyridin-2-yl-1H-imidazol-2-yl)benzamide] results in decreased expression of KLHDC8A mRNA (PMID 27188386)
- [NOG protein co-treated with Phenylmercuric Acetate co-treated with dorsomorphin co-treated with 4-(5-benzo(1,3)dioxol-5-yl-4-pyridin-2-yl-1H-imidazol-2-yl)benzamide] results in decreased expression of KLHDC8A mRNA (PMID 27188386)
- [NOG protein co-treated with trichostatin A co-treated with dorsomorphin co-treated with 4-(5-benzo(1,3)dioxol-5-yl-4-pyridin-2-yl-1H-imidazol-2-yl)benzamide] results in decreased expression of KLHDC8A mRNA (PMID 27188386)
- [NOG protein co-treated with Valproic Acid co-treated with dorsomorphin co-treated with 4-(5-benzo(1,3)dioxol-5-yl-4-pyridin-2-yl-1H-imidazol-2-yl)benzamide] results in decreased expression of KLHDC8A mRNA (PMID 27188386)
- [NOG protein co-treated with Valproic Acid co-treated with dorsomorphin co-treated with 4-(5-benzo(1,3)dioxol-5-yl-4-pyridin-2-yl-1H-imidazol-2-yl)benzamide] results in decreased expression of KLHDC8B mRNA (PMID 27188386)
- [NOG protein co-treated with p-Chloromercuribenzoic Acid co-treated with dorsomorphin co-treated with 4-(5-benzo(1,3)dioxol-5-yl-4-pyridin-2-yl-1H-imidazol-2-yl)benzamide] results in decreased expression of KLHDC9 mRNA (PMID 27188386)
- [NOG protein co-treated with Phenylmercuric Acetate co-treated with dorsomorphin co-treated with 4-(5-benzo(1,3)dioxol-5-yl-4-pyridin-2-yl-1H-imidazol-2-yl)benzamide] results in decreased expression of KLHL13 mRNA (PMID 27188386)
- [NOG protein co-treated with trichostatin A co-treated with dorsomorphin co-treated with 4-(5-benzo(1,3)dioxol-5-yl-4-pyridin-2-yl-1H-imidazol-2-yl)benzamide] results in decreased expression of KLHL13 mRNA (PMID 27188386)
- [NOG protein co-treated with entinostat co-treated with dorsomorphin co-treated with 4-(5-benzo(1,3)dioxol-5-yl-4-pyridin-2-yl-1H-imidazol-2-yl)benzamide] results in increased expression of KLHL14 mRNA (PMID 27188386)
- [NOG protein co-treated with Phenylmercuric Acetate co-treated with dorsomorphin co-treated with 4-(5-benzo(1,3)dioxol-5-yl-4-pyridin-2-yl-1H-imidazol-2-yl)benzamide] results in increased expression of KLHL14 mRNA (PMID 27188386)
- [NOG protein co-treated with trichostatin A co-treated with dorsomorphin co-treated with 4-(5-benzo(1,3)dioxol-5-yl-4-pyridin-2-yl-1H-imidazol-2-yl)benzamide] results in decreased expression of KLHL14 mRNA (PMID 27188386)
- [NOG protein co-treated with Valproic Acid co-treated with dorsomorphin co-treated with 4-(5-benzo(1,3)dioxol-5-yl-4-pyridin-2-yl-1H-imidazol-2-yl)benzamide] results in decreased expression of KLHL14 mRNA (PMID 27188386)
- [NOG protein co-treated with entinostat co-treated with dorsomorphin co-treated with 4-(5-benzo(1,3)dioxol-5-yl-4-pyridin-2-yl-1H-imidazol-2-yl)benzamide] results in increased expression of KLHL18 mRNA (PMID 27188386)
- [NOG protein co-treated with trichostatin A co-treated with dorsomorphin co-treated with 4-(5-benzo(1,3)dioxol-5-yl-4-pyridin-2-yl-1H-imidazol-2-yl)benzamide] results in decreased expression of KLHL2 mRNA (PMID 27188386)
- [NOG protein co-treated with mercuric bromide co-treated with dorsomorphin co-treated with 4-(5-benzo(1,3)dioxol-5-yl-4-pyridin-2-yl-1H-imidazol-2-yl)benzamide] results in increased expression of KLHL21 mRNA (PMID 27188386)
- [NOG protein co-treated with p-Chloromercuribenzoic Acid co-treated with dorsomorphin co-treated with 4-(5-benzo(1,3)dioxol-5-yl-4-pyridin-2-yl-1H-imidazol-2-yl)benzamide] results in increased expression of KLHL21 mRNA (PMID 27188386)
- [NOG protein co-treated with Phenylmercuric Acetate co-treated with dorsomorphin co-treated with 4-(5-benzo(1,3)dioxol-5-yl-4-pyridin-2-yl-1H-imidazol-2-yl)benzamide] results in increased expression of KLHL21 mRNA (PMID 27188386)
- [NOG protein co-treated with trichostatin A co-treated with dorsomorphin co-treated with 4-(5-benzo(1,3)dioxol-5-yl-4-pyridin-2-yl-1H-imidazol-2-yl)benzamide] results in increased expression of KLHL21 mRNA (PMID 27188386)
- [NOG protein co-treated with Valproic Acid co-treated with dorsomorphin co-treated with 4-(5-benzo(1,3)dioxol-5-yl-4-pyridin-2-yl-1H-imidazol-2-yl)benzamide] results in increased expression of KLHL21 mRNA (PMID 27188386)
- [NOG protein co-treated with Phenylmercuric Acetate co-treated with dorsomorphin co-treated with 4-(5-benzo(1,3)dioxol-5-yl-4-pyridin-2-yl-1H-imidazol-2-yl)benzamide] results in decreased expression of KLHL23 mRNA (PMID 27188386)
- [NOG protein co-treated with trichostatin A co-treated with dorsomorphin co-treated with 4-(5-benzo(1,3)dioxol-5-yl-4-pyridin-2-yl-1H-imidazol-2-yl)benzamide] results in decreased expression of KLHL23 mRNA (PMID 27188386)
- [NOG protein co-treated with trichostatin A co-treated with dorsomorphin co-treated with 4-(5-benzo(1,3)dioxol-5-yl-4-pyridin-2-yl-1H-imidazol-2-yl)benzamide] results in decreased expression of KLHL24 mRNA (PMID 27188386)
- [NOG protein co-treated with Valproic Acid co-treated with dorsomorphin co-treated with 4-(5-benzo(1,3)dioxol-5-yl-4-pyridin-2-yl-1H-imidazol-2-yl)benzamide] results in decreased expression of KLHL24 mRNA (PMID 27188386)
- [NOG protein co-treated with p-Chloromercuribenzoic Acid co-treated with dorsomorphin co-treated with 4-(5-benzo(1,3)dioxol-5-yl-4-pyridin-2-yl-1H-imidazol-2-yl)benzamide] results in decreased expression of KLHL29 mRNA (PMID 27188386)
- [NOG protein co-treated with Valproic Acid co-treated with dorsomorphin co-treated with 4-(5-benzo(1,3)dioxol-5-yl-4-pyridin-2-yl-1H-imidazol-2-yl)benzamide] results in increased expression of KLHL29 mRNA (PMID 27188386)
- [NOG protein co-treated with mercuric bromide co-treated with dorsomorphin co-treated with 4-(5-benzo(1,3)dioxol-5-yl-4-pyridin-2-yl-1H-imidazol-2-yl)benzamide] results in increased expression of KLHL4 mRNA (PMID 27188386)
- [NOG protein co-treated with Phenylmercuric Acetate co-treated with dorsomorphin co-treated with 4-(5-benzo(1,3)dioxol-5-yl-4-pyridin-2-yl-1H-imidazol-2-yl)benzamide] results in increased expression of KLHL4 mRNA (PMID 27188386)
- [NOG protein co-treated with Valproic Acid co-treated with dorsomorphin co-treated with 4-(5-benzo(1,3)dioxol-5-yl-4-pyridin-2-yl-1H-imidazol-2-yl)benzamide] results in increased expression of KLHL4 mRNA (PMID 27188386)
- [NOG protein co-treated with Valproic Acid co-treated with dorsomorphin co-treated with 4-(5-benzo(1,3)dioxol-5-yl-4-pyridin-2-yl-1H-imidazol-2-yl)benzamide] results in increased expression of KLHL41 mRNA (PMID 27188386)
- [NOG protein co-treated with Vorinostat co-treated with dorsomorphin co-treated with 4-(5-benzo(1,3)dioxol-5-yl-4-pyridin-2-yl-1H-imidazol-2-yl)benzamide] results in increased expression of KLHL41 mRNA (PMID 27188386)
- [NOG protein co-treated with mercuric bromide co-treated with dorsomorphin co-treated with 4-(5-benzo(1,3)dioxol-5-yl-4-pyridin-2-yl-1H-imidazol-2-yl)benzamide] results in decreased expression of KLHL5 mRNA (PMID 27188386)
- [NOG protein co-treated with p-Chloromercuribenzoic Acid co-treated with dorsomorphin co-treated with 4-(5-benzo(1,3)dioxol-5-yl-4-pyridin-2-yl-1H-imidazol-2-yl)benzamide] results in decreased expression of KLHL5 mRNA (PMID 27188386)
- [NOG protein co-treated with Phenylmercuric Acetate co-treated with dorsomorphin co-treated with 4-(5-benzo(1,3)dioxol-5-yl-4-pyridin-2-yl-1H-imidazol-2-yl)benzamide] results in increased expression of KLHL5 mRNA (PMID 27188386)
- [NOG protein co-treated with trichostatin A co-treated with dorsomorphin co-treated with 4-(5-benzo(1,3)dioxol-5-yl-4-pyridin-2-yl-1H-imidazol-2-yl)benzamide] results in decreased expression of KLHL7 mRNA (PMID 27188386)
- [NOG protein co-treated with entinostat co-treated with dorsomorphin co-treated with 4-(5-benzo(1,3)dioxol-5-yl-4-pyridin-2-yl-1H-imidazol-2-yl)benzamide] results in increased expression of KLK10 mRNA (PMID 27188386)
- [NOG protein co-treated with Phenylmercuric Acetate co-treated with dorsomorphin co-treated with 4-(5-benzo(1,3)dioxol-5-yl-4-pyridin-2-yl-1H-imidazol-2-yl)benzamide] results in decreased expression of KLK10 mRNA (PMID 27188386)
- [NOG protein co-treated with entinostat co-treated with dorsomorphin co-treated with 4-(5-benzo(1,3)dioxol-5-yl-4-pyridin-2-yl-1H-imidazol-2-yl)benzamide] results in increased expression of KLK8 mRNA (PMID 27188386)
- [NOG protein co-treated with mercuric bromide co-treated with dorsomorphin co-treated with 4-(5-benzo(1,3)dioxol-5-yl-4-pyridin-2-yl-1H-imidazol-2-yl)benzamide] results in decreased expression of KLK8 mRNA (PMID 27188386)
- [NOG protein co-treated with Panobinostat co-treated with dorsomorphin co-treated with 4-(5-benzo(1,3)dioxol-5-yl-4-pyridin-2-yl-1H-imidazol-2-yl)benzamide] results in increased expression of KLK8 mRNA (PMID 27188386)
- [NOG protein co-treated with Phenylmercuric Acetate co-treated with dorsomorphin co-treated with 4-(5-benzo(1,3)dioxol-5-yl-4-pyridin-2-yl-1H-imidazol-2-yl)benzamide] results in decreased expression of KLK8 mRNA (PMID 27188386)
- [NOG protein co-treated with entinostat co-treated with dorsomorphin co-treated with 4-(5-benzo(1,3)dioxol-5-yl-4-pyridin-2-yl-1H-imidazol-2-yl)benzamide] results in increased expression of KLKB1 mRNA (PMID 27188386)
- [NOG protein co-treated with Phenylmercuric Acetate co-treated with dorsomorphin co-treated with 4-(5-benzo(1,3)dioxol-5-yl-4-pyridin-2-yl-1H-imidazol-2-yl)benzamide] results in increased expression of KLKB1 mRNA (PMID 27188386)
- [NOG protein co-treated with Valproic Acid co-treated with dorsomorphin co-treated with 4-(5-benzo(1,3)dioxol-5-yl-4-pyridin-2-yl-1H-imidazol-2-yl)benzamide] results in increased expression of KLKB1 mRNA (PMID 27188386)
- [NOG protein co-treated with entinostat co-treated with dorsomorphin co-treated with 4-(5-benzo(1,3)dioxol-5-yl-4-pyridin-2-yl-1H-imidazol-2-yl)benzamide] results in increased expression of KLRG2 mRNA (PMID 27188386)
- [NOG protein co-treated with Panobinostat co-treated with dorsomorphin co-treated with 4-(5-benzo(1,3)dioxol-5-yl-4-pyridin-2-yl-1H-imidazol-2-yl)benzamide] results in increased expression of KLRG2 mRNA (PMID 27188386)
- [NOG protein co-treated with Valproic Acid co-treated with dorsomorphin co-treated with 4-(5-benzo(1,3)dioxol-5-yl-4-pyridin-2-yl-1H-imidazol-2-yl)benzamide] results in increased expression of KLRG2 mRNA (PMID 27188386)
- [NOG protein co-treated with p-Chloromercuribenzoic Acid co-treated with dorsomorphin co-treated with 4-(5-benzo(1,3)dioxol-5-yl-4-pyridin-2-yl-1H-imidazol-2-yl)benzamide] results in decreased expression of KMT2A mRNA (PMID 27188386)
- [NOG protein co-treated with Phenylmercuric Acetate co-treated with dorsomorphin co-treated with 4-(5-benzo(1,3)dioxol-5-yl-4-pyridin-2-yl-1H-imidazol-2-yl)benzamide] results in decreased expression of KMT2A mRNA (PMID 27188386)
- [NOG protein co-treated with trichostatin A co-treated with dorsomorphin co-treated with 4-(5-benzo(1,3)dioxol-5-yl-4-pyridin-2-yl-1H-imidazol-2-yl)benzamide] results in decreased expression of KMT2A mRNA (PMID 27188386)
- [NOG protein co-treated with Valproic Acid co-treated with dorsomorphin co-treated with 4-(5-benzo(1,3)dioxol-5-yl-4-pyridin-2-yl-1H-imidazol-2-yl)benzamide] results in decreased expression of KMT2A mRNA (PMID 27188386)
